RHEA:57708: (E)-coniferaldehyde + UDP-alpha-D-glucose = 4-O-(beta-D-glucosyl)-4-(E)-coniferyl aldehyde + UDP + H(+)

Left side:
- (E)-coniferaldehyde [coniferyl aldehyde]: CHEBI:16547; formula C10H10O3, charge 0; SMILES COc1cc(/C=C/C=O)ccc1O
- UDP-alpha-D-glucose [UDP-α-D-glucose(2−)]: CHEBI:58885; formula C15H22N2O17P2, charge -2; SMILES O=c1ccn([C@@H]2O[C@H](COP(=O)([O-])OP(=O)([O-])O[C@H]3O[C@H](CO)[C@@H](O)[C@H](O)[C@H]3O)[C@@H](O)[C@H]2O)c(=O)[nH]1
Right side:
- 4-O-(beta-D-glucosyl)-4-(E)-coniferyl aldehyde [coniferaldehyde β-D-glucoside]: CHEBI:136949; formula C16H20O8, charge 0; SMILES COc1cc(/C=C/C=O)ccc1O[C@@H]1O[C@H](CO)[C@@H](O)[C@H](O)[C@H]1O
- UDP [UDP(3−)]: CHEBI:58223; formula C9H11N2O12P2, charge -3; SMILES O=c1ccn([C@@H]2O[C@H](COP(=O)([O-])OP(=O)([O-])[O-])[C@@H](O)[C@H]2O)c(=O)[nH]1
- H(+) [hydron]: CHEBI:15378; formula H, charge 1; SMILES [H+]
Reaction SMILES (left to right): COC1=CC(/C=C/C=O)=CC=C1O.O=C1C=CN([C@@H]2O[C@H](COP(=O)([O-])OP(=O)([O-])O[C@H]3O[C@H](CO)[C@@H](O)[C@H](O)[C@H]3O)[C@@H](O)[C@H]2O)C(=O)N1>>COC1=C(O[C@@H]2O[C@H](CO)[C@@H](O)[C@H](O)[C@H]2O)C=CC(/C=C/C=O)=C1.O=C1C=CN([C@@H]2O[C@H](COP(=O)([O-])OP(=O)([O-])[O-])[C@@H](O)[C@H]2O)C(=O)N1.[H+]
Status: approved, chemically balanced.
Cross-references: MetaCyc RXN-91

Enzymes curated in Swiss-Prot (3 proteins, 1 organisms):
- Arabidopsis thaliana (Mouse-ear cress): UGT72E3, UDP-glycosyltransferase 72E3 (O81498; experimental; PMID:15907484); UGT72E1, UDP-glycosyltransferase 72E1 (Q94A84; experimental; PMID:15907484); UGT72E2, UDP-glycosyltransferase 72E2 (Q9LVR1; experimental; PMID:15907484)

Literature: PMID:15907484
